# DLL3
Organism: Homo sapiens
Protein name: Delta-like protein 3

Receptors in cell-cell communication lists:
NOTCH1 (Neurogenic locus notch homolog protein 1): listed by CellCall (via LIANA), CellChatDB (via LIANA), CellChatDB v2, CellPhoneDB (via LIANA), CellPhoneDB v5, CellTalkDB, Cellinker (via LIANA), EMBRACE (via LIANA), ICELLNET (via LIANA), ICELLNET v2, LIANA consensus, LRdb, NicheNet v1, NicheNet v2, OmniPath ligrecextra, Pavlicev 2017, Qiao 2014, Ramilowski 2015, connectomeDB2020, iTALK; NOTCH signalling; cell-cell contact; Signaling by Notch; ligand-receptor; Notch pathway; plasma membrane ligand; putative; stimulation; PMID 22353464, 16921404, 16140393, 18676613, 29910816, 10958687, 23331499
NOTCH3 (Neurogenic locus notch homolog protein 3): listed by CellCall (via LIANA), CellChatDB (via LIANA), CellChatDB v2, CellPhoneDB (via LIANA), CellPhoneDB v5, CellTalkDB, Cellinker (via LIANA), EMBRACE (via LIANA), ICELLNET (via LIANA), ICELLNET v2, LIANA consensus, LRdb, NicheNet v1, NicheNet v2, OmniPath ligrecextra, Pavlicev 2017, Ramilowski 2015, connectomeDB2020, iTALK; NOTCH signalling; cell-cell contact; Signaling by Notch; ligand-receptor; Notch pathway; plasma membrane ligand; putative; stimulation; PMID 22353464, 16921404, 29910816
NOTCH4 (Neurogenic locus notch homolog protein 4): listed by CellCall (via LIANA), CellChatDB (via LIANA), CellChatDB v2, CellPhoneDB (via LIANA), CellPhoneDB v5, CellTalkDB, Cellinker (via LIANA), EMBRACE (via LIANA), ICELLNET (via LIANA), ICELLNET v2, LIANA consensus, LRdb, NicheNet v1, NicheNet v2, OmniPath ligrecextra, Pavlicev 2017, Ramilowski 2015, connectomeDB2020, iTALK; NOTCH signalling; cell-cell contact; Signaling by Notch; ligand-receptor; Notch pathway; plasma membrane ligand; putative; stimulation; PMID 22353464, 16921404, 29910816
NOTCH2 (Neurogenic locus notch homolog protein 2): listed by CellCall (via LIANA), CellChatDB (via LIANA), CellChatDB v2, CellPhoneDB (via LIANA), CellPhoneDB v5, CellTalkDB, Cellinker (via LIANA), ICELLNET (via LIANA), ICELLNET v2, LIANA consensus, LRdb, NicheNet v1, NicheNet v2, OmniPath ligrecextra, Pavlicev 2017, Ramilowski 2015, connectomeDB2020, iTALK; NOTCH signalling; cell-cell contact; Signaling by Notch; ligand-receptor; Notch pathway; plasma membrane ligand; putative; stimulation; PMID 22353464, 16921404, 29910816, 11823422, 23331499